Key components of the canonical Wnt/Beta-catenin signaling pathway
Canonical Wnt signaling: high-throughput RNAi widens the path. Anthony MC Brown. Genome Biol. 2005;6(9):231-231. PMC1242201, F1

Key components of the canonical Wnt/β-catenin signaling pathway. Complexes formed by a Wnt ligand, Frizzled receptor protein and LRP5 or LRP6 initiate signaling within the cytoplasm. The signal acts via Dishevelled (Dvl) and Axin to inhibit the β-catenin destruction complex and thus increase the stabilization of β-catenin (β-cat), which then accumulates in the cytosol and nucleus. In the nucleus, β-catenin forms a complex with TCF proteins that activates the transcription of specific target genes. For simplicity, Dvl and Axin are shown as part of the β-catenin destruction complex, but each protein can also be found associated with the receptor complex. Components shown shaded in gray have an inhibitory effect on downstream signaling in the nucleus. The nomenclature used is as for mammalian cells (see Table 1 for the nomenclature of equivalent components in Drosophila). APC, the adenomatous polyposis coli protein; GSK3, glycogen synthase kinase 3.

Candidate Homo sapiens genes, from OCR of the figure and alias matching: FZD5, WNT5B, FZD1, WNT10A, WNT3A, FZD10, FZD2, WNT2B, FZD3, WNT10B, WNT9B, GSK3B, WNT9A, DVL3, CTNNB1, GSK3A, WNT11, WNT8A, DVL2, AXIN1, WNT7A, WNT4, WNT8B, FZD9, WNT2, FZD7, DVL1, WNT6, WNT1, WNT3, WNT5A, FZD4, WNT16, APC, WNT7B, FZD8, FZD6, AXIN2
